Glycolysis in Procambarus clarkii (Red swamp crayfish) (Cambarus clarkii)

Class: Carbohydrate degradation

Sub-pathway: D-glyceraldehyde 3-phosphate from glycerone phosphate
Step 1 of 1: Triosephosphate isomerase, UniProt F5A6E9, EC 5.3.1.1, 4.2.3.3
  D-glyceraldehyde 3-phosphate = dihydroxyacetone phosphate [RHEA:18585]
  dihydroxyacetone phosphate = methylglyoxal + phosphate [RHEA:17937]
  Location: Cytoplasm
  Function: Triosephosphate isomerase is an extremely efficient metabolic enzyme that catalyzes the interconversion between dihydroxyacetone phosphate (DHAP) and D-glyceraldehyde-3-phosphate (G3P) in glycolysis and gluconeogenesis.
  Function: It is also responsible for the non-negligible production of methylglyoxal a reactive cytotoxic side-product that modifies and can alter proteins, DNA and lipids.
  Evidence for the pathway: by sequence model
